Possible Homo sapiens genes, matched automatically to the figure's text: MVK, MVD, KLHL27, DHCR24, EBP, DHCR7, HLA-DRB1

Caption: Putative enzymes involved in the phytoecdysteroids (PEs) biosynthetic pathway. (a) Proposed PEs biosynthetic pathway in Microsorum species. Orange, yellow, and green boxes represented proteins involved in the MVA, sterol biosynthesis, and 20E biosynthetic pathways, respectively. Expression level of individual genes was indicated by + sign; < 5 (+), 5–20 (++), 20–50 (+++), >50 (++++) based on average transcripts per million (TPM) values, and the highest TPM value for each enzyme was used. (b) The heatmap of the TPM distribution of all transcripts involved in the PEs biosynthesis was visualized by red and green, indicating up-regulated and down-regulated genes, respectively. Detailed information for enzymes identified is provided in .
Paper: De Novo Transcriptome Assembly of Two Microsorum Fern Species Identifies Enzymes Required for Two Upstream Pathways of Phytoecdysteroids. Siriporn Sripinyowanich, et al. Int J Mol Sci. 2021 Feb;22(4):2085. PMC7923240, F8
Pathway figure: De Novo Transcriptome Assembly of Two Microsorum Fern Species Identifies Enzymes Required for Two Upstream Pathways of Phytoecdysteroids
